Pathway: coenzyme A biosynthesis
Organism: Sulfurihydrogenibium sp. (strain YO3AOP1)

Class: Cofactor biosynthesis

Sub-pathway: CoA from (R)-pantothenate
Step 1 of 5: Type III pantothenate kinase, gene coaX (SYO3AOP1_1376), UniProt B2V5N9, EC 2.7.1.33
  (R)-pantothenate + ATP = (R)-4'-phosphopantothenate + ADP + H(+) [RHEA:16373]
  Cofactors: NH4(+), K(+)
  Location: Cytoplasm
  Function: Catalyzes the phosphorylation of pantothenate (Pan), the first step in CoA biosynthesis.
  Evidence for the pathway: by sequence model
